Transferred to 5.6.1.10
EC 3.6.4.10
Class: Hydrolases > Acting on acid anhydrides > Acting on acid anhydrides to facilitate cellular and subcellular movement

## Comment
Transferred entry: non-chaperonin molecular chaperone ATPase. Now EC 5.6.1.10, non-chaperonin molecular chaperone ATPase

## History
EC 3.6.4.10 created 2000, deleted 2025
